Reaction: (3E)-decenoyl-CoA (MNXM1105996) + NADP(+) (MNXM5) = trans-2,trans-4-Decadienoyl-CoA (MNXM169267) + NADPH (MNXM738702)
Not balanced or not checked.
Compounds:
- (3E)-decenoyl-CoA (MNXM1105996; chebi:84793), C31H48N7O17P3S, charge -4, SMILES CCCCCC/C=C/CC(=O)SCCNC(=O)CCNC(=O)[C@H](O)C(C)(C)COP(=O)([O-])OP(=O)([O-])OC[C@H]1O[C@@H](N2C=NC3=C2N=CN=C3N)[C@H](O)[C@@H]1OP(=O)([O-])[O-]
- NADP(+) (MNXM5; chebi:58349), C21H25N7O17P3, charge -3, SMILES NC(=O)C1=CC=C[N+]([C@@H]2O[C@H](COP(=O)([O-])OP(=O)([O-])OC[C@H]3O[C@@H](N4C=NC5=C4N=CN=C5N)[C@H](OP(=O)([O-])[O-])[C@@H]3O)[C@@H](O)[C@H]2O)=C1
- trans-2,trans-4-Decadienoyl-CoA (MNXM169267; sabiorkM:28938)
- NADPH (MNXM738702; chebi:57783), C21H26N7O17P3, charge -4, SMILES NC(=O)C1=CN([C@@H]2O[C@H](COP(=O)([O-])OP(=O)([O-])OC[C@H]3O[C@@H](N4C=NC5=C4N=CN=C5N)[C@H](OP(=O)([O-])[O-])[C@@H]3O)[C@@H](O)[C@H]2O)C=CC1

The same reaction in each source database:
- SABIO-RK: H+ + NADPH + trans-2,trans-4-Decadienoyl-CoA = NADP+ + trans-3-Decenoyl-CoA

Names: 2,4-dienoyl-CoA reductase [(3E)-enoyl-CoA-producing]; 2,4-dienoyl-CoA reductase [(2E)-enoyl-CoA-producing]
EC numbers: 1.3.1.124 (2,4-dienoyl-CoA reductase [(3E)-enoyl-CoA-producing]); 1.3.1.34 (2,4-dienoyl-CoA reductase [(2E)-enoyl-CoA-producing])
Source identifiers: SABIO-RK 13530
MetaNetX MNXR132109
